Molecular mechanisms driving nucleotide repeat expansion pathogenesis
Molecular Mechanisms Underlying Nucleotide Repeat Expansion Disorders. Indranil Malik, et al. Nat Rev Mol Cell Biol. ;22(9):589-607. PMC9612635, F1

Hyper-methylation of promoter regions can lead to transcriptional silencing, resulting in partial or complete loss of the native protein harboring the repeats. In contrast, active transcription through the repeats can trigger formation of R-loops (RNA:DNA hybrids that lead to DNA damage response pathway activation) and potentially exacerbate somatic repeat instability. Transcribed repeat RNAs fold into complex structures, which aberrantly interact with and sequester cellular RNA-binding proteins (RBPs). Trinucleotide repeat expansions in protein-coding sequences generate mutant proteins that elicit gain-of-function toxicity. Finally, the coding and non-coding repeat RNAs are translated in the absence of canonical AUG-mediated initiation through repeat-associated non-AUG (RAN) translation, producing toxic polymeric peptides.
